Relations of Homo sapiens IKBKE in INOH, through Pathway Commons
The pairs below are inferred automatically from reactions and complexes. Any citations are for those, not for the pair itself. Where INOH names a whole class, such as kinases, every member is listed, tested or not.

IKBKE changes the state of AKT1 [PMID 8978681, 9228007, 9445477, 9690513, 9722592, 10377409 and 1347 more]; AKT2 [PMID 13678960, 15996891, 16303314]; AKT3 [PMID 13678960, 15996891, 16303314].
IKBKE controls phosphorylation of AKT1 [PMID 8978681, 9228007, 9445477, 9690513, 9722592, 10377409 and 1346 more]; AKT2 [PMID 15996891, 16303314]; AKT3 [PMID 15996891, 16303314].